Clinical and Molecular Features in the VHL Renal Cancers; Close or Distant Relatives with Sporadic Clear Cell Renal Cell Carcinoma?
The Clinical and Molecular Features in the VHL Renal Cancers; Close or Distant Relatives with Sporadic Clear Cell Renal Cell Carcinoma?. Alessandra Cinque, et al. Cancers (Basel). 2022 Nov;14(21):5352. PMC9657498, F2

The VHL-HIF pathway in normoxia, hypoxia, and VHL disease, adapted from “HIF signaling”, by BioRender.com (2022). Retrieved from https://app.biorender.com/biorender-templates (accessed on 1 October 2022).

Text mining of the figure suggests these Mus musculus genes: Cul2, Rbx1, oh, Hif1a, Arnt
